Relations of Homo sapiens PRKCG in INOH, through Pathway Commons
The pairs below are inferred automatically from reactions and complexes. Any citations are for those, not for the pair itself. Where INOH names a whole class, such as kinases, every member is listed, tested or not.

PRKCG controls phosphorylation of AKT1 [PMID 15996891, 16303314]; AKT2 [PMID 15996891, 16303314]; AKT3 [PMID 15996891, 16303314].